Research progress of signaling pathways of the natural substances intervene dyslipidemia (Review)
Research progress of signaling pathways of the natural substances intervene dyslipidemia (Review). Ningning Cao, et al. Exp Ther Med. 2022 Aug;24(2):494. PMC9257764, F2

AMPK signaling pathway in dyslipidemia. AMPK regulates lipid metabolism by inhibiting the expression of FAS, decreasing the activity of HMGCR and ACC, and increasing the activity of CPT1. Arrows represent stimulatory modifications. T-shaped arrows represent inhibitory modifications. The picture was generated using Adobe Illustrator CC version 23.0 (Adobe Systems, Inc.). APN, adiponectin; AdipoR, adiponectin receptor; PLC, phospholipase C; PIP2, phosphatidylinositol 4,5-bisphosphate; IP3, inositol triphosphate; IP3R, inositol triphosphate receptor; ER, endoplasmic reticulum; CAMKK, calmodulin-dependent protein kinase kinase; AMP, adenosine monophosphate; ATP, adenosine triphosphate; AMPK, adenosine monophosphate-activated protein kinase; LKB1, liver kinase B1; SREBP-1c, sterol regulatory binding protein-1c; ACC, acetyl-CoA carboxylase; AcCoA, malonyl-CoA; FAS, fatty acid synthase; HMGCR, 3-hydroxy-3-methylglutaryl coA reductase.
